An enzyme

Name of this enzyme: Transferred to 3.4.19.15
EC 3.4.24.88
Class: Hydrolases > Acting on peptide bonds (peptidases) > Metalloendopeptidases

## Comment
- Transferred entry: desampylase. Transferred to EC 3.4.19.15 desampylase

## History
- EC 3.4.24.88 created 2015, deleted 2016
